Brontictuzumab (USAN/INN)
KEGG drug D11229

[Properties]
  Formula: C6392H9862O1980N1710S50
  Exact mass: 143856.9615
  Mol weight: 143946.31
  Type: Peptide Monoclonal antibody
  Sequence: (Heavy chain) QVQLVQSGAE VKKPGASVKI SCKVSGYTLR GYWIEWVRQA PGKGLEWIGQ ILPGTGRTNY NEKFKGRVTM TADTSTDTAY MELSSLRSED TAVYYCARFD GNYGYYAMDY WGQGTTVTVS SASTKGPSVF PLAPCSRSTS ESTAALGCLV KDYFPEPVTV SWNSGALTSG VHTFPAVLQS SGLYSLSSVV TVPSSNFGTQ TYTCNVDHKP SNTKVDKTVE RKCCVECPPC PAPPVAGPSV FLFPPKPKDT LMISRTPEVT CVVVDVSHED PEVQFNWYVD GVEVHNAKTK PREEQFNSTF RVVSVLTVVH QDWLNGKEYK CKVSNKGLPA PIEKTISKTK GQPREPQVYT LPPSREEMTK NQVSLTCLVK GFYPSDIAVE WESNGQPENN YKTTPPMLDS DGSFFLYSKL TVDKSRWQQG NVFSCSVMHE ALHNHYTQKS LSLSPGK (Light chain) QAVVTQEPSL TVSPGGTVTL TCRSSTGAVT TSNYANWFQQ KPGQAPRTLI GGTNNRAPGV PARFSGSLLG GKAALTLSGA QPEDEAEYYC ALWYSNHWVF GGGTKLTVLG QPKAAPSVTL FPPSSEELQA NKATLVCLVS DFYPGAVTVA WKADGSPVKV GVETTKPSKQ SNNKYAASSY LSLTPEQWKS HRSYSCRVTH EGSTVEKTVA PAECS (Disulfide bridge: H22-H96, H135-L214, H148-H204, H223-H'223, H224-H'224, H227-H'227, H230-H'230, H261-H321, H367-H425, H'22-H'96, H'135-L'214, H'148-H'204, H'261-H'321, H'367-H'425, L22-L90, L137-L196, L'22-L'90, L'137-L'196)

[Efficacy]
  Antineoplastic

[Targets]
  NOTCH1

[Pathways of the targets]
  Notch signaling pathway (hsa04330)
  Pathways in cancer (hsa05200)

[Classification]
  Target-based classification of drugs > Not elsewhere classified > Environmental information processing > Notch signaling > NOTCH1

[Cross-references]
  CAS: 1447814-75-6
  PubChem: 384585207
